Organism: Homo sapiens
Category: Metabolite Pathway / Metabolic

Description
Gadoteridol is indicated for use with magnetic resonance imaging (MRI) in order to visualize lesions with disrupted blood-brain barrier and/or abnormal vascularity in the brain, spine, and associated tissues in adult and pediatric patients, including term neonates. It is also indicated for visualization of lesions in the head and neck in adult patients. Gadoteridol provides contrast enhancement of the brain, spine and surrounding tissues resulting in improved visualization (compared with unenhanced MRI) of lesions with abnormal vascularity or those thought to cause a disruption of the normal blood brain barrier. Gadoteridol can also be used for whole body contrast enhanced MRI including the head, neck, liver, breast, musculoskeletal system and soft tissue pathologies. n MRI, visualization of normal and pathological brain tissue depends in part on variations in the radiofrequency signal intensity that occur with changes in proton density, alteration of the T1, and variation in T2. When placed in a magnetic field, gadoteridol shortens the T1 relaxation time in tissues where it accumulates. Abnormal vascularity or disruption of the blood-brain barrier allows accumulation of gadoteridol in lesions such as neoplasms, abscesses, and subacute infarcts.

Proteins
Solute carrier organic anion transporter family member 1B1 (SLCO1B1, Q9Y6L6)

Compounds and other labels in the diagram
Gadolinium; Gadoteridol; Liver

References
PMID 29126136, PMID 10358072, PMID 10601278, PMID 10644574

Pathway: Gadoteridol Metabolism (SMP0126923, PW128538)